Pathway figure: FGFR Pathway Inhibition in Gastric Cancer: The Golden Era of an Old Target?
Paper: FGFR Pathway Inhibition in Gastric Cancer: The Golden Era of an Old Target?. Csongor G. Lengyel, et al. Life (Basel). 2022 Jan;12(1):81. PMC8778800, F1
Possible Homo sapiens genes, matched automatically to the figure's text: IL1A, FRS2, GRB2, GAB1, PIK3CA, MTOR
Possible Mus musculus genes, matched automatically to the figure's text: Il1a, tm, tk, Frs2, Grb2, ras, Gab1, Pik3ca, Mtor

Caption: FGFR structure and pathway. (a) FGFR structure: FGFR contains three extracellular Ig domains (domains I, II, and III), a single transmembrane helix domain and an intracellular tyrosine kinase domain. The acidic box region between Ig I and II domains can interact with substances other than FGFs. The FGF binding sites are located in domains II and III. For FGFR1-3, the alternative splicing of the second half of the Ig III domain is tissue-dependent. In the case of FGFR4, FGFR contains a single homologous FGFR-IIIc isoform. (b) FGFR pathway: Activation of the FGFR tyrosine kinase domain may activate several cellular pathways, including the RAS-RAF-MEK-ERK, the PIK3CA-AKT-mTOR, and the JAK pathways through the FGFR-associated cytosolic docking protein FRS2.
